PNO1 (partner of NOB1 homolog (S. cerevisiae))
Signalling relations curated in SPIKE. Organism: Homo sapiens.

- Interacts with: ATP5F1C (Y2H) [PMID 16169070]; GSTP1 (Y2H) [PMID 16169070]; KLF6 (Y2H) [PMID 16169070]; SGSM2 (Y2H) [PMID 16169070]; IGFBP5 (Y2H) [PMID 16169070]; RXRG (Y2H) [PMID 16169070]